Regulation and mechanism of YAP/TAZ in the mechanical microenvironment of stem cells
Regulation and mechanism of YAP/TAZ in the mechanical microenvironment of stem cells. Ying Li, et al. Mol Med Rep. 2021 Jul;24(1):506. PMC8134874, F4

ROCK signaling pathway. Mechanical signaling acts via the integrin-RhoA-ROCK pathway, thereby triggering nuclear localization of the YAP/TAZ co-transcriptional activators, which activates a program that favors osteogenic differentiation over alternative adipogenic and chondrogenic cell fate. YAP/TAZ, yes-associated protein/transcriptional coactivator with PDZ-binding motif; ROCK, Rho-associated coiled-coil containing protein kinase; RhoA, Ras Homolog Family Member A.
